Reaction catalysed:
- UDP-alpha-D-glucose + 2 NAD(+) + H2O = UDP-alpha-D-glucuronate + 2 NADH + 3 H(+)
Rhea reactions: UDP-alpha-D-glucose + 2 NAD(+) + H2O = UDP-alpha-D-glucuronate + 2 NADH + 3 H(+) (RHEA:23596)
Pathways recorded on its proteins:
- Nucleotide-sugar biosynthesis; UDP-alpha-D-glucuronate biosynthesis; UDP-alpha-D-glucuronate from UDP-alpha-D-glucose (45)
- Bacterial outer membrane biogenesis; lipopolysaccharide biosynthesis (8)
- Capsule biogenesis; capsule polysaccharide biosynthesis (3)
- Cell surface structure biogenesis; S-layer biogenesis (1)

Swiss-Prot proteins (45 in 35 organisms):
- Arabidopsis thaliana (Mouse-ear cress): UGD1 (Q9FZE1), UGD2 (Q9LIA8), UGD3 (Q9LF33), UGD4 (Q9FM01)
- Bacillus subtilis (strain 168): tuaD (O32271), ytcA (O34862), ywqF (P96718)
- Bos taurus (Bovine): UGDH (P12378)
- Caenorhabditis elegans: sqv-4 (Q19905)
- Campylobacter jejuni subsp. jejuni serotype O:2 (strain ATCC 700819 / NCTC 11168): kfiD (Q0P8H3)
- Drosophila melanogaster (Fruit fly): sgl (O02373)
- Escherichia coli: kfiD (Q47329), ugd (O33952)
- Escherichia coli (strain K12): ugd (P76373)
- Escherichia coli O111:H-: ugd (Q04872)
- Escherichia coli O157:H7: ugd (Q7DBF9)
- Escherichia coli O6:H1 (strain CFT073 / ATCC 700928 / UPEC): ugd (Q8FG45)
- Gallus gallus (Chicken): UGDH (Q5F3T9)
- Glycine max (Soybean) (Glycine hispida): UGD1 (Q96558)
- Haloferax volcanii (strain ATCC 29605 / DSM 3757 / JCM 8879 / NBRC 14742 / NCIMB 2012 / VKM B-1768 / DS2) (Halobacterium volcanii): aglM (D4GYH5)
- Homo sapiens (Human): UGDH (O60701)
- Mus musculus (Mouse): Ugdh (O70475)
- Oryza sativa subsp. japonica (Rice): UGD1 (Q75GS4), UGD2 (B7F958), UGD3 (Q9AUV6), UGD4 (Q2QS14), UGD5 (Q2QS13)
- Pongo abelii (Sumatran orangutan) (Pongo pygmaeus abelii): UGDH (Q5R7B3)
- Pseudomonas aeruginosa (strain ATCC 15692 / DSM 22644 / CIP 104116 / JCM 14847 / LMG 12228 / 1C / PRS 101 / PAO1): udg (O86422)
- Rattus norvegicus (Rat): Ugdh (O70199)
- Rhizobium meliloti (strain 1021) (Ensifer meliloti) (Sinorhizobium meliloti): rkpK (O54068)
- Rickettsia bellii (strain RML369-C): udg (Q1RKF8)
- Rickettsia conorii (strain ATCC VR-613 / Malish 7): udg (Q92GB1)
- Rickettsia felis (strain ATCC VR-1525 / URRWXCal2) (Rickettsia azadi): udg (Q4UK39)
- Rickettsia prowazekii (strain Madrid E): udg (O05973)
- Rickettsia typhi (strain ATCC VR-144 / Wilmington): udg (Q68VX0)
- Salmonella typhimurium (strain LT2 / SGSC1412 / ATCC 700720): udg (Q04873)
- Shigella flexneri: udg (P37791)
- Streptococcus pneumoniae: cap3A (Q57346)
- Streptococcus pyogenes: hasB (P0C0F4)
- Streptococcus pyogenes serotype M1: hasB (P0C0F5)
- Streptococcus pyogenes serotype M18 (strain MGAS8232): hasB (Q8NKX0)
- Streptococcus pyogenes serotype M3 (strain ATCC BAA-595 / MGAS315): hasB (P0DG68)
- Streptococcus pyogenes serotype M3 (strain SSI-1): hasB (P0DG69)
- Streptococcus pyogenes serotype M6 (strain ATCC BAA-946 / MGAS10394): hasB (Q5X9A8)

This is EC 1.1.1.22, UDP-glucose 6-dehydrogenase.
Class: Oxidoreductases (EC 1.-.-.-) > Acting on the CH-OH group of donors (EC 1.1.-.-) > With NAD(+) or NADP(+) as acceptor (EC 1.1.1.-)
Comments:
- Also acts on UDP-2-deoxyglucose.
